Organism: Homo sapiens

Complexes listed under this subunit:
1. [this subunit] x2 [PDB; PDB:4k6j]

Subunit: WAPL